Automatic matches of the figure's words to Homo sapiens gene names (unchecked): TAM, STIM1, TBX1, HMGB1, MAP2K7, MAP2K1, MAP2K2, EPHB2, MAPK1, MAPK3, PIK3CA, PIK3CB, PIK3CD, PIK3CG, PIK3R3, PIK3R4, PIK3R5, PIK3R6, PIK3R1, PIK3R2, AKT1, AKT2, AKT3

Caption: A working model of GPR30-mediated paracrine effects of HMGB1 on autophagy in CAFs and cancer cells. G1 stimulation can promote GPR30-induced secretion of HMGB1 by cancer cells; this was proved to be dependent on the PI3K/AKT signaling pathway in CAFs. The elevated HMGB1 induced autophagy, while suppressing apoptosis through MEK/ERK under exposure to tamoxifen.
Paper: GPR30-mediated HMGB1 upregulation in CAFs induces autophagy and tamoxifen resistance in ERα-positive breast cancer cells. Li Liu, et al. Aging (Albany NY). 2021 Jun 30;13(12):16178-16197. PMC8266353, F7
Pathway figure: GPR30-mediated HMGB1 upregulation in CAFs induces autophagy and tamoxifen resistance in ERAlpha-positive breast cancer cells
